FMP30, Fmp30p (Saccharomyces cerevisiae S288c)

Lipid-related gene in the LIPID MAPS Proteome Database (LMP006891). Gene ID 856001. UniProt Q02883.

Synonyms: -
EC Number: 3.1.4.54
Catalytic Activity: An N-acylphosphatidylethanolamine + H(2)O = an N-acylethanolamine + a 1,2-diacylglycerol 3-phosphate.
Cofactor: Name=Zn(2+); Xref=ChEBI:CHEBI:29105; Evidence={ECO:0000250}; Note=Binds 1 or 2 zinc ions per subunit. {ECO:0000250};
Cofactor: Name=Zn(2+); Xref=ChEBI:CHEBI:29105; Evidence= ; Note=Binds 1 or 2 zinc ions per subunit. ;
Function: Hydrolyzes N-acyl-phosphatidylethanolamines (NAPEs) to produce N-acylethanolamines (NAEs)
Function: Hydrolyzes N-acyl-phosphatidylethanolamines (NAPEs) to produce N-acylethanolamines (NAEs). {ECO:0000269 PubMed:15878693}.
Induction: Expressed periodically during the glycolytic and respiratory oscillations cycles
Induction: Expressed periodically during the glycolytic and respiratory oscillations cycles. {ECO:0000269 PubMed:16254148}.
Similarity: Belongs to the NAPE-PLD family
Similarity: Belongs to the NAPE-PLD family. {ECO:0000305}.
Subcellular Location: Mitochondrion membrane {ECO:0000305}; Single-pass membrane protein {ECO:0000305}.
Subcellular Location: Mitochondrion membrane ; Single-pass membrane protein .
Reactome pathways: Biosynthesis of A2E, implicated in retinal degradation; Disease; Diseases associated with visual transduction; Retinoid cycle disease events; Signal Transduction; The canonical retinoid cycle in rods (twilight vision); Visual phototransduction
GO function: N-acylphosphatidylethanolamine-specific phospholipase D activity (ISS); zinc ion binding (IEA)
GO process: N-acylethanolamine metabolic process (IMP); N-acylphosphatidylethanolamine metabolic process (IMP); phospholipid catabolic process (IEA)
GO component: integral component of mitochondrial inner membrane (IDA)
Domains: Beta-lactamase-like; N-acyl-phosphatidylethanolamine-hydrolysing phospholipase D